The Vancomycin-sensitivity protein (SanA) Family (TC 9.B.114)

Transporter Classification Database family. Class 9: Incompletely Characterized Transport Systems; subclass 9.B: Putative transport proteins.

Rida et al. (1996) isolated an E. coli gene which, when overexpressed complemented the permeability defects of a vancomycin-susceptible mutant in E. coli. This gene, designated sanA, codes for a 20-kDa protein with a highly hydrophobic amino-terminal segment. A strain carrying a null mutation of the sanA gene, transferred to the E. coli chromosome by homologous recombination, was perfectly viable, but after two generations at high temperature (43° C), the barrier function of its envelope towards vancomycin proved defective.